COMT: innate immunity interactions
Curated in InnateDB. Organism: Homo sapiens.

- ADRB2 interacts with COMT (physical association). affinity chromatography technology, epithelial cell, embryonic kidney cell line, PMID 23798571
- RNF2 interacts with COMT (physical association). coimmunoprecipitation, epithelial cell, prostate gland, PMID 24457600; affinity chromatography technology, PMID 24457600